SynGO synapse annotation of Rab3a
GO-CAM causal activity model. Organism: Rattus norvegicus.
Rationale: Rab3A was detected on synaptic vesicles using mass spectrometric analyses of highly purified synaptic vesicles and co-enrichment with SVs during subcellular fractionation.. Experimental description: "SVs were purified from rat brain, as described in detail in previous publications."
Gene products: Rab3a

Annotated activities:
1. activity of Rab3a [cell fractionation, immunodetection assay, mass spectrometry, qualitative western immunoblotting: PMID 17110340]
   occurs in: synaptic vesicle membrane (part of brain) [PMID 17110340]